Organism: Homo sapiens

## Subunits
CD151 antigen (CD151, UniProt P48509). Essential for the proper assembly of the glomerular and tubular basement membranes in kidney.
Integrin alpha-6 (ITGA6, UniProt P23229). Integrin alpha-6/beta-1 is a receptor for laminin on platelets. Integrin alpha-6/beta-4 is a receptor for laminin in epithelial cells and it plays a critical structural role in the hemidesmosome.
Integrin beta-1 (ITGB1, UniProt P05556)

Enzyme or complex: ITGA6-ITGB1-CD151 complex